MNXR205061: reaction in the MetaNetX namespace

Reaction: all-cis-12,15,18,21-tetracosatetraenoyl-CoA + H2O = 12Z,15Z,18Z,21Z-Tetracosatetraenoic Acid + H(+) + CoA
Mass and charge balanced.
Compounds:
- all-cis-12,15,18,21-tetracosatetraenoyl-CoA (MNXM1560356; vmhM:CE4855), C45H70N7O17P3S, charge -4, SMILES CCC=CCC=CCC=CCC=CCCCCCCCCCCC(=O)SCCN=C([O-])CCN=C([O-])C(O)C(C)(C)COP(=O)(O)OP(=O)(O)OCC1OC(N2C=NC3=C(N)N=CN=C32)C(O)C1OP(=O)([O-])[O-]
- H2O (WATER; mnx:WATER), H2O, charge 0, SMILES [H]O[H]
- 12Z,15Z,18Z,21Z-Tetracosatetraenoic Acid (MNXM1560476; vmhM:M00315), C24H39O2, charge -1, SMILES CCC=CCC=CCC=CCC=CCCCCCCCCCCC(=O)[O-]
- H(+) (MNXM1; mnx:PROTON), H, charge 1, SMILES [H+]
- CoA (MNXM727276; chebi:57287), C21H32N7O16P3S, charge -4, SMILES CC(C)(COP(=O)([O-])OP(=O)([O-])OC[C@H]1O[C@@H](N2C=NC3=C2N=CN=C3N)[C@H](O)[C@@H]1OP(=O)([O-])[O-])[C@@H](O)C(=O)NCCC(=O)NCCS

The same reaction in each source database:
- VMH HMR_0394: Water + all-cis-12,15,18,21-tetracosatetraenoyl-CoA => h + Coenzyme A + 12Z,15Z,18Z,21Z-Tetracosatetraenoic Acid
